Olfr945 (MGI:MGI:3030779)
Organism: Mus musculus
Type: Gene Ontology causal activity model

Annotated activities:
- Or8g28 acts causally upstream of or within G protein-coupled receptor signaling pathway [PMID 14611657]
- Or8g28 acts causally upstream of or within sensory perception of smell [PMID 14611657]
- Or8g28 has olfactory receptor activity [PMID 14611657]
Other statements:
- Or8g28 (located in membrane) [PMID 14611657]